The K+-selective Channel in Endosomes and Lysosomes (KEL) Family (TC 1.A.78)

Transporter Classification Database family. Class 1: Channels/Pores; subclass 1.A: α-Type Channels.

Organelle K+ conductance studies revealed a major K+-selective channel, KEL or TMEM175, on endosomes and lysosomes (Cang et al. 2015). Unlike any of the approximately 80 plasma membrane K+ channels in mammals, TMEM175 has two repeats of 6 TMSs and has no GYG K+ channel sequence signature in a pore (P) loop. Lysosomes lacking TMEM175 exhibit no K+ conductance, have a markedly depolarized Δpsi and little sensitivity to changes in [K+]. These mutants have compromised luminal pH stability and abnormal fusion with autophagosomes during autophagy. Thus, TMEM175 comprises a K+ channel that underlies the molecular mechanism of lysosomal K+ permeability (Cang et al. 2015). Wu et al. 2023 have reviewed the research progress on the structural, modulatory, and functional properties of TMEM175. Wang et al. 2025 reviewed the structure, composition, and function of TMEM175 with respect to its relationship with Parkinson's disease (PD).

TMEM175 establishes a membrane potential essential for lysosomal function, and its dysregulation is associated with the development of Parkinson's Disease. It is evolutionarily distinct from all other known channels, predicting novel ion-selectivity and gating mechanisms. Oh et al. 2020 presented cryo-EM structures of human KEL in open and closed conformations at resolutions of up to 2.6 Å. It adopts a homodimeric architecture with a central ion-conduction pore lined by the side chains of the pore-lining helices. Conserved isoleucine residues in the center of the pore serve as the gate in the closed conformation. In the widened channel in the open conformation, these same residues establish a constriction essential for K+ selectivity (Oh et al. 2020). 4-Aminopyridine inhibits the lysosomal TMEM175 channel (Oh et al. 2022).

The generalized reaction catalyzed by KEL is:

K+ (in the lumen of an endosome or lysosome) ⇌ K+ (cytoplasm)